Sco1 (MGI:MGI:106362)
Organism: Mus musculus
Type: Gene Ontology causal activity model

Annotated activities:
- Sco1 acts causally upstream of or within cyclooxygenase pathway (occurs in heart) [mutant phenotype: PMID 28973536]
- Sco1 acts causally upstream of or within post-transcriptional regulation of gene expression (occurs in adipocyte; input Pten) [direct assay: PMID 28973536]
- Sco1 acts causally upstream of or within intracellular copper ion homeostasis (occurs in liver) [mutant phenotype: PMID 25683716, PMID 28973536]
- Sco1 acts causally upstream of or within intracellular copper ion homeostasis (occurs in heart) [mutant phenotype: PMID 28973536]
- Sco1 has no recorded molecular function [no data found: GO_REF:0000015]
- Sco1 acts causally upstream of or within negative regulation of cellular response to insulin stimulus (occurs in adipocyte) [direct assay: PMID 28973536]
- Sco1 acts causally upstream of or within protein localization to plasma membrane (occurs in heart; input Slc31a1) [mutant phenotype: PMID 28973536]
- Sco1 acts causally upstream of or within negative regulation of proteasomal protein catabolic process (occurs in liver) [mutant phenotype: PMID 25683716]
- Sco1 acts causally upstream of or within regulation of cytochrome-c oxidase activity (occurs in heart) [mutant phenotype: PMID 28973536]
- Sco1 acts causally upstream of or within negative regulation of phosphatidylinositol 3-kinase/protein kinase B signal transduction (occurs in adipocyte; input Akt1) [direct assay: PMID 28647369]
- Sco1 acts causally upstream of or within intracellular copper ion homeostasis (occurs in adipocyte) [direct assay: PMID 28647369]
- Sco1 acts causally upstream of or within mitochondrial respiratory chain complex IV assembly (occurs in liver) [mutant phenotype: PMID 25683716]
Other statements:
- Sco1 (located in mitochondrion (part of brain)) [direct assay: PMID 19837698]
- Sco1 (located in mitochondrion (part of liver)) [direct assay: PMID 19837698]
- Sco1 (located in mitochondrion) [high throughput direct assay: PMID 18614015]
- Sco1 (located in myofibril) [sequence orthology: PMID 20864674]